MNXR178570: RXN4KF-168.c

Reaction: (+)-phytocassane B (MNXM114779) = (+)-phytocassane C (MNXM114780)
Not balanced or not checked.
Compounds:
- (+)-phytocassane B (MNXM114779; chebi:72666), C20H30O4, charge 0, SMILES C=CC1=CC(=O)[C@@H]2[C@H](CC[C@@H]3C(C)(C)[C@H](O)[C@H](O)[C@H](O)[C@@]23C)[C@@H]1C
- (+)-phytocassane C (MNXM114780; chebi:72668), C20H30O3, charge 0, SMILES C=CC1=CC(=O)[C@@H]2[C@H](CC[C@@H]3C(C)(C)[C@H](O)C[C@H](O)[C@@]23C)[C@@H]1C

The same reaction in each source database:
- ModelSEED rxn28853 (RXN4KF-168.c): phytocassane C = phytocassane B
